Organism: Mus musculus

Receptors in cell-cell communication lists:
- Cd8a (T-cell surface glycoprotein CD8 alpha chain): listed by CellChatDB v2; MHC-I signalling; cell-cell contact; KEGG: mmu04514
- Cd8b1: listed by CellChatDB v2; MHC-I signalling; cell-cell contact; KEGG: mmu04514

Ligand: H2-M10.5